Soyasapogenol A (cpd17550) in ModelSEED biochemistry

formula C30H50O4, charge 0; SMILES CC1(C)C[C@H]2C3=CC[C@@H]4[C@@]5(C)CC[C@H](O)[C@](C)(CO)[C@@H]5CC[C@@]4(C)[C@]3(C)CC[C@@]2(C)[C@H](O)[C@@H]1O; InChIKey CDDWAYFUFNQLRZ-KJVHGCRFSA-N

Synonyms: (3beta,21beta,22beta)-olean-12-ene-3,21,22,24-tetrol; (3beta,4beta,21beta,22beta)-olean-12-ene-3,21,22,23-tetrol; 3beta,21beta,22beta,24-tetrahydroxyolean-12-ene; soyasapogenol-A

KEGG C17419; MetaCyc CPD-13251; ChEBI 62440

Consumed in:
- UDPglucuronate + Soyasapogenol A <=> UDP + H+ + soyasapogenol A 3-O-beta-glucuronate (rxn47913)
- UDPglucuronate + Soyasapogenol A <=> UDP + H+ + soyasapogenol A 3-O-beta-D-glucuronate (rxn50006)